The Putative Ductin Channel (Ductin) Family (TC 9.B.16)

Transporter Classification Database family. Class 9: Incompletely Characterized Transport Systems; subclass 9.B: Putative transport proteins.

Ductin is believed to be a highly conserved multifunctional protein serving as 1) the subunit c or proteolipid component of eukaryotic vacuolar and archaeal H -translocating ATPases (TC #3.A.2), 2) the channel-forming protein component of a form of gap junction in metazoan animals (TC #1.A.24), and 3) a putative neurotransmitter release channel, the ''''Mediatophore complex,'''' in synaptic vesicles of animals. Ductin consists of a four transmembrane helix bundle and arose by intragenic duplication of a 2 TMS-encoding genetic unit equivalent to the gene encoding the c-subunits of F-type ATPases (TC #3.A.2). Ductin complexes can transport molecules as large as acetyl choline and glutamate. The ductin pore in V-type ATPases may not provide the pathway for the transport of protons and has been suggested to instead accomodate the polypeptide chains of the stalk. Yeast (S. cerevisiae) contains three ductin paralogues, VMA11, TFP3 and PPA1.

Ca2 -dependent acetylcholine release in: i) proteoliposomes, ii) Xenopus oocytes, and iii) release-deficient cell lines is dependent on the expression of the mediatophore, a protein isolated from the plasma membrane of cholinergic nerve terminals of the Torpedo electric organ. The role of the mediatophore in quantal acetylcholine release, its possible involvement in morphological changes affecting presynaptic membrane during the release, and its interactions with others proteins of the cholinergic nerve terminal has been discussed (Bloc et al. 2000).

Immunological stimulation of T cells by phytohemagglutinin (PHA) enhances the synthesis and release of acetylcholine (ACh). Mediatophore, a homooligomer of a 16-kDa subunit homologous to the proteolipid subunit c of vacuolar H -ATPase mediates ACh release from T cells (Tomina and Takahata 2012). Mediatophore protein is present in the cytoplasm and on the plasma membrane of T cells. Mediatophore gene expression is up-regulated by immunological T cell activation by PHA, and anti-mediatophore small interference RNA down-regulated mediatophore gene expression, significantly reducing ACh release. Thus, T cells express mediatophore, which then plays a key role in mediating ACh release, and mediatophore expression is regulated by immunological stimulation. Mediatophore, identical to the c-subunit in V-type ATPases, ATP6V0C, also mediates dopamine release from nerve terminals in the striatum of DA neurons (Jin et al. 2012).

The generalized transport reaction proposed for ductin or mediatophore is:

Small molecules (cytoplasm) small molecules (out or cytoplasm of an adjacent cell)